angoline
Mus musculus, Comparative Toxicogenomics Database, MeSH C113966

Interactions in context:
- angoline inhibits the reaction [monobutyl phthalate results in increased expression of ACSL4 protein] (PMID 37121744)
- angoline inhibits the reaction [monobutyl phthalate results in decreased expression of GPX4 protein] (PMID 37121744)
- angoline inhibits the reaction [monobutyl phthalate results in increased expression of IL6 mRNA] (PMID 37121744)
- angoline inhibits the reaction [monobutyl phthalate results in increased expression of STAT3 mRNA] (PMID 37121744)
- angoline inhibits the reaction [monobutyl phthalate results in increased expression of TNF mRNA] (PMID 37121744)

Effects on cell and tissue processes:
- angoline inhibits the reaction [[monobutyl phthalate affects cellular iron ion homeostasis] which results in increased abundance of Iron], in Leydig Cells, Cell Line (PMID 37121744)
- angoline inhibits the reaction [monobutyl phthalate results in decreased cellular metabolic process], in Leydig Cells, Cell Line (PMID 37121744)
- angoline inhibits the reaction [[monobutyl phthalate results in increased lipid oxidation] which results in increased abundance of Malondialdehyde], in Leydig Cells, Cell Line (PMID 37121744)
